Regulated operon: tpx
Species: Bacillus subtilis 168
Database: DBTBS 4.1

Genes
Genes Synonyms Direction Genome position Function COG ID
tpx ytgI - 3017696..3018199 COG2077O

Operon evidence: Genome analysis
Reference: Lapidus A, et al. (1997), Genbank AF008220

Promoters

No Data

Terminator

Terminator sequence Absolute position Position from stop codon Free energy [kcal/mol] Downstream of
AAAAAGCTCCAGGCTGCCGCCGGAGCTTTTTTCATGGCAAG
     >>>>>>>>>    <<<<<<<<
3017663..3017683
13..33
-14.6
tpx
